Organism: Mammalia
Source: CORUM 5.0

Subunits:
NHERF1
PLCB3
PTH1R

Complex: PLCB3-PTHR1-SLC9A3R1 complex